MNXR168979: reaction in the MetaNetX namespace

Reaction: [DsrC protein]-disulfide + 3 AH2 + sulfite = [DsrC protein]-S-sulfanyl-L-cysteine/L-cysteine + 3 A + 3 H2O
Not balanced or not checked.
Compounds:
- [DsrC protein]-disulfide (MNXM1090352; rheaG:11722)
- AH2 (MNXM1105763; chebi:17499), H4*, charge 0, SMILES [H][*]([H])([H])[H]
- sulfite (MNXM726339; chebi:17359), O3S, charge -2, SMILES O=S([O-])[O-]
- [DsrC protein]-S-sulfanyl-L-cysteine/L-cysteine (MNXM1090354; rheaG:11724)
- A (MNXM35; chebi:13193), H4*, charge 0, SMILES [H][*]([H])([H])[H]
- H2O (WATER; mnx:WATER), H2O, charge 0, SMILES [H]O[H]

The same reaction in each source database:
- Rhea 47020: [DsrC protein]-S-sulfanyl-L-cysteine/L-cysteine + 3 A + 3 H2O = [DsrC protein]-disulfide + sulfite + 3 AH2 + 2 H(+)
